Regulon: SPy1285 regulon
Organism: Streptococcus dysgalactiae subsp. equisimilis GGS_124
Source: RegPrecise 3
Regulator type: Transcription factor
Regulation mode: repressor
Size: 9 genes in 3 operons
Method: comparative genomics reconstruction; positions are relative to the first gene's start codon
Biological process: Transport
Regulator family: GntR/Others
Regulator locus tag: SDEG_1097
Regulog: SPy1285 - Streptococcaceae

Regulated operons:
Operon SPy1285-SPy1286-SPy1287
  Site: CTGTACCATTTATTTAGTACAA at -51 (score 6.4)
  SPy1285 (SDEG_1097): Predicted transcriptional regulator, GntR family
  SPy1286 (SDEG_1098): Predicted ABC transporter, ATP-binding protein 1
  SPy1287 (SDEG_1099): Predicted ABC transporter, ATP-binding protein 2
Operon SAG0279-SAG0280-SAG0281
  Site: TTGTATTAGCGTAAAAGTACAA at -39 (score 5.1)
  SAG0279 (SDEG_1734): hypothetical protein
  SAG0280 (SDEG_1733): ABC-type multidrug transport system, ATPase component
  SAG0281 (SDEG_1732): ABC transporter permease protein
Operon SPy0836-SPy0837-SPy0838
  Site: TTGTCTTATAAAAATAGTACAA at -37 (score 6.6)
  SPy0836 (SDEG_0798): Predicted ABC transporter, periplasmic protein
  SPy0837 (SDEG_0799): Predicted ABC transporter, ATP-binding protein
  SPy0838 (SDEG_0800): Predicted ABC transporter, permease protein
